Organism: Escherichia coli K-12
Cofactors: Manganese
EC: 4.6.1.12
Copies in the complex: 3

Function:
Involved in the biosynthesis of isopentenyl diphosphate (IPP) and dimethylallyl diphosphate (DMAPP), two major building blocks of isoprenoid compounds. Catalyzes the conversion of 4-diphosphocytidyl-2-C-methyl-D-erythritol 2-phosphate (CDP-ME2P) to 2-C-methyl-D-erythritol 2,4-cyclodiphosphate (ME-CPP) with a corresponding release of cytidine 5-monophosphate (CMP). Also converts 4-diphosphocytidyl-2-C-methyl-D-erythritol into 2-C-methyl-D-erythritol 3,4-cyclophosphate and CMP

Reactions catalysed:
2-phospho-4-(cytidine 5'-diphospho)-2-C-methyl-D-erythritol => Cytidine monophosphate +  2-C-Methyl-D-erythritol-2,4-cyclodiphosphate

Enzyme or complex:  2C-methyl-D-erythritol 2,4-cyclodiphosphate synthase (2-C-methyl-D-erythritol 2,4-cyclodiphosphate synthase, ispF, UniProt P62617)